Regulon: Cobalamin regulon
Organism: Bacillus halodurans C-125
Source: RegPrecise 3
Regulator type: RNA regulatory element
Size: 16 genes in 5 operons
Method: comparative genomics reconstruction; positions are relative to the first gene's start codon
Biological process: Cobalamin biosynthesis
Effector: Adenosylcobalamin
Regulator family: RF00174
Regulog: Cobalamin - Bacillales

Regulated operons:
- achX. Element: AGCACGCTCAAGCAT... at -384 (score 114.3). Genes: achX (BH0798): Predicted thioesterase.
- nrdA-nrdB. Element: GTGTTTGTGGACGGT... at -351 (score 119.7). Genes: nrdA (BH0501): Ribonucleotide reductase of class Ia (aerobic), alpha subunit (EC 1.17.4.1); nrdB (BH0502): Ribonucleotide reductase of class Ia (aerobic), beta subunit (EC 1.17.4.1).
- metE. Element: ATTTCATCGTTTGGG... at -340 (score 123.6). Genes: metE (BH0438): 5-methyltetrahydropteroyltriglutamate--homocysteine methyltransferase (EC 2.1.1.14).
- btuF-btuC-btuD-cbiZ-cbiB-cobD-cobU-cbiP-cobS-cobC-cobU2-pduO. Element: CGTATATCGCGCTGA... at -407 (score 118.7). Genes: btuF (BH1585): Vitamin B12 ABC transporter, B12-binding component BtuF; btuC (BH1586): Vitamin B12 ABC transporter, permease component BtuC; btuD-cbiZ (BH1587): Vitamin B12 ABC transporter, ATPase component BtuD / Adenosylcobinamide amidohydrolase (EC 3.5.1.90); cbiB (BH1588): Adenosylcobinamide-phosphate synthase; cobD (BH1589): L-threonine 3-O-phosphate decarboxylase (EC 4.1.1.81); cobU (BH1590): Adenosylcobinamide-phosphate guanylyltransferase (EC 2.7.7.62); cbiP (BH1591): Cobyric acid synthase; cobS (BH1592): Cobalamin synthase; cobC (BH1593): Alpha-ribazole-5'-phosphate phosphatase (EC 3.1.3.73); cobU2 (BH1594): Adenosylcobinamide-phosphate guanylyltransferase (EC 2.7.7.62); pduO (BH1595): Cob(I)alamin adenosyltransferase PduO (EC 2.5.1.17).
- cobT. Element: CTTTAATAGGCTTCT... at -253 (score 89.8). Genes: cobT (BH0284): Nicotinate-nucleotide--dimethylbenzimidazole phosphoribosyltransferase (EC 2.4.2.21).
